Reaction: a reduced two electron carrier (MNXM36) + menaquinone-6 (MNXM727389) = menaquinol-6 (MNXM7517) + Acceptor (MNXM8975)
Not balanced or not checked.
Compounds:
- a reduced two electron carrier (MNXM36; metacycM:Donor-H2), H4*, charge 0, SMILES [H][*]([H])([H])[H]
- menaquinone-6 (MNXM727389; metacycM:CPD-9724), C41H56O2, charge 0, SMILES CC(C)=CCC/C(C)=C/CC/C(C)=C/CC/C(C)=C/CC/C(C)=C/CC/C(C)=C/CC1=C(C)C(=O)C2=C(C=CC=C2)C1=O
- menaquinol-6 (MNXM7517; chebi:84536), C41H58O2, charge 0, SMILES CC(C)=CCC/C(C)=C/CC/C(C)=C/CC/C(C)=C/CC/C(C)=C/CC/C(C)=C/CC1=C(C)C(O)=C2C=CC=CC2=C1O
- Acceptor (MNXM8975; keggC:C00028)

The same reaction in each source database:
- MetaCyc: menaquinol-6 + an oxidized electron carrier = menaquinone-6 + a reduced two electron carrier
- ModelSEED: Menaquinol6 + Acceptor = Menaquinone6 + Donor-H2

Names: RXN-11155.c

Source identifiers: MetaCyc RXN-11155, ModelSEED rxn21441
MetaNetX MNXR116742
